Possible Homo sapiens genes, matched automatically to the figure's text: LYST, PDLIM5, MYB, PAM, LRIT1, SHCBP1, CAD, DFFB, ACOD1, SLC35A2, UGGT2

Caption: Flow chart of phenylalanine pathway that leads to lignin and flavonoid production during wheat-rust interaction. The DEGs encoding the intermediary substrates and enzymes were strongly upregulated in resistant wheat cultivar after infection by Puccinia
Paper: Unveiling the wheat-rust battleground: A transcriptomic journey. K.K. Chetan, et al. Heliyon. 2024 Dec 15;10(23). PMC11648920, F4
Pathway figure: Flow chart of phenylalanine pathway that leads to lignin and flavonoid production during wheat-rust interaction
